Organism: Homo sapiens

Regulation collected from pathway and interaction resources:
1. CTNNB1 (Catenin beta-1) induces transcription of [this gene product] [TransmiR; PMID 26071557]
2. EGR1 (Early growth response protein 1) regulates transcription of [this gene product] [TransmiR; PMID 20811575]
3. HNF4A (Hepatocyte nuclear factor 4-alpha) induces transcription of [this gene product] [TransmiR; PMID 24752868]
4. LEF1 (Lymphoid enhancer-binding factor 1) induces transcription of [this gene product] [TransmiR; PMID 26071557]
5. MYCN (N-myc proto-oncogene protein) represses transcription of [this gene product] [TransmiR; PMID 27167114]
6. SOX2 (Transcription factor SOX-2) induces transcription of [this gene product] [TransmiR; PMID 25156079]

Target: hsa-miR-124-3p
Identifier: MIMAT0000422